MNXR103156: Phosphoribosylanthranilate isomerase

Reaction: 1-(2-carboxyphenylamino)-1-deoxy-D-ribulose 5-phosphate = N-(5-phospho-beta-D-ribosyl)anthranilate
Mass and charge balanced.
Compounds:
- 1-(2-carboxyphenylamino)-1-deoxy-D-ribulose 5-phosphate (MNXM1455; chebi:58613), C12H13NO9P, charge -3, SMILES O=C([O-])C1=CC=CC=C1NCC(=O)[C@H](O)[C@H](O)COP(=O)([O-])[O-]
- N-(5-phospho-beta-D-ribosyl)anthranilate (MNXM1489; chebi:18277), C12H13NO9P, charge -3, SMILES O=C([O-])C1=C(N[C@@H]2O[C@H](COP(=O)([O-])[O-])[C@@H](O)[C@H]2O)C=CC=C1
EC numbers: 5.3.1.24 (phosphoribosylanthranilate isomerase)

The same reaction in each source database:
- BiGG PRAI (Phosphoribosylanthranilate isomerase): 1-(2-Carboxyphenylamino)-1-deoxy-D-ribulose 5-phosphate = N-(5-Phospho-D-ribosyl)anthranilate
- BiGG PRAIi (Phosphoribosylanthranilate isomerase (irreversible)): 1-(2-Carboxyphenylamino)-1-deoxy-D-ribulose 5-phosphate = N-(5-Phospho-D-ribosyl)anthranilate
- KEGG R03509 (N-(5-phospho-beta-D-ribosyl)anthranilate ketol-isomerase): N-(5-Phospho-D-ribosyl)anthranilate <=> 1-(2-Carboxyphenylamino)-1-deoxy-D-ribulose 5-phosphate
- MetaCyc PRAISOM-RXN: N-(5-phosphoribosyl)-anthranilate => 1-(2-carboxyphenylamino)-1-deoxy-D-ribulose 5-phosphate
- Rhea 21540: N-(5-phospho-beta-D-ribosyl)anthranilate = 1-(2-carboxyphenylamino)-1-deoxy-D-ribulose 5-phosphate
- SABIO-RK 15372: N-(5-Phospho-D-ribosyl)anthranilate = 1-(2-Carboxyphenylamino)-1-deoxy-D-ribulose 5-phosphate
- ModelSEED rxn02508 (N-(5-Phospho-beta-D-ribosyl)anthranilate ketol-isomerase; IGPS:PRAI (indole-3-glycerol-phosphate synthetase/N-5'-phosphoribosylanthranilate isomerase complex); N-(5'-phosphoribosyl)anthranilate isomerase; N-(5-phospho-beta-D-ribosyl)anthranilate aldose-ketose-isomerase; N-(5-phospho-beta-D-ribosyl)anthranilate ketol-isomerase; PRA isomerase; R03509; phosphoribosylanthranilate isomerase; phosphoribosylanthranilate isomerase (irreversible); phosphoribosylanthranilate isomerization; phosphoribosylanthranilateisomerase-irreversible; phosphorybosyl-anthranilate isomerase): N-5-phosphoribosyl-anthranilate = 1-(2-carboxyphenylamino)-1-deoxyribulose 5-phosphate
- ModelSEED rxn28082 (PRA isomerase; IGPS:PRAI (indole-3-glycerol-phosphate synthetase/N-5'-phosphoribosylanthranilate isomerase complex); N-(5'-phosphoribosyl)anthranilate isomerase; N-(5-Phospho-beta-D-ribosyl)anthranilate ketol-isomerase; N-(5-phospho-beta-D-ribosyl)anthranilate aldose-ketose-isomerase; N-(5-phospho-beta-D-ribosyl)anthranilate ketol-isomerase; PRAISOM-RXN.d; phosphoribosylanthranilate isomerase; phosphoribosylanthranilate isomerase (irreversible); phosphoribosylanthranilate isomerization; phosphoribosylanthranilateisomerase-irreversible; phosphorybosyl-anthranilate isomerase): N-5-phosphoribosyl-anthranilate = 1-(2-carboxyphenylamino)-1-deoxyribulose 5-phosphate
- VMH PRAI: N-(5-Phospho-D-ribosyl)anthranilate => 1-(2-Carboxyphenylamino)-1-deoxy-D-ribulose 5-phosphate
